# Formiminotransferase deficiency
KEGG disease H01262
Category: Inherited metabolic disorder

Formiminotransferase deficiency is an autosomal recessive disorder of folate metabolism. It is due to defects in the bifunctional enzyme glutamate formiminotransferase-cyclodeaminase (FTCD). Features of a severe phenotype include megaloblastic anemia and mental retardation. Features of a mild phenotype include mild developmental delay and no hematological abnormalities.

Genes
FTCD (formimidoyltransferase cyclodeaminase)

Pathways
Histidine metabolism (hsa00340)
One carbon pool by folate (hsa00670)

Networks
Histidine metabolism (nt06037)
Folate metabolism (nt06038)

Classification
Human diseases in ICD-11 classification > 03 Diseases of the blood or blood-forming organs > Anaemias or other erythrocyte disorders > Nutritional or metabolic anaemias > 3A02  Folate deficiency anaemia
Human diseases in ICD-11 classification > 05 Endocrine, nutritional or metabolic diseases > Metabolic disorders > Disorders of metabolite absorption or transport > 5C63  Disorders of vitamin or non-protein cofactor absorption or transport
Pathway-based classification of diseases > Amino acid metabolism > nt06037  Histidine metabolism
Pathway-based classification of diseases > Cofactor/vitamin metabolism > nt06038  Folate metabolism

Cross-references
ICD-11: 3A02.Y 5C63.1
MeSH: C537425
OMIM: 229100

References
Hilton JF et al. The molecular basis of glutamate formiminotransferase deficiency. Hum Mutat 22:67-73 (2003) doi:10.1002/humu.10236
